diaminopimelate epimerase (EC 5.1.1.7): catalytic mechanism

Diaminopimelate epimerase catalyses the isomerisation of L,L-dimaminopimelate to meso-DAP in the biosynthetic pathway leading from aspartate to lysine. It is a member of the broader family of PLP-independent amino acid racemases. Diaminopimelic acid is an essential component of bacterial cell wall biosynthesis. Diaminopimelate epimerase utilises a pair of cysteine residues in catalysis, as seen in other non-PLP dependent alpha-amino acid racemases. However, its specificity for a substrate with two stereo-centres separates the kinetic from data that presented by functionally related enzymes [PMID:16723397, PMID:10194362].
Reference protein: Diaminopimelate epimerase, dapF (P44859) of Haemophilus influenzae (strain ATCC 51907 / DSM 11121 / KW20 / Rd)
Reaction: (2S,6S)-2,6-diaminopimelic acid dizwitterion (CHEBI:57609) => meso-2,6-diaminopimelic acid dizwitterion (CHEBI:57791)

Catalytic residues:
- Cys217 (Cys217 in PDB 1bwz chain A, CATH 3.10.310.10): hydrogen bond donor, proton donor
- Gly220 (Gly220 in PDB 1bwz chain A, CATH 3.10.310.10), main-N: electrostatic stabiliser, hydrogen bond donor
- Cys73 (Cys73 in PDB 1bwz chain A, CATH 3.10.310.10): hydrogen bond acceptor, proton acceptor
- His159 (His159 in PDB 1bwz chain A, CATH 3.10.310.10): activator, electrostatic stabiliser
- Glu208 (Glu208 in PDB 1bwz chain A, CATH 3.10.310.10): activator, electrostatic stabiliser

Mechanism proposal 1 (rating 3 of 3): The Cys73 thiolate abstracts the substrate's alpha position proton, generating a carbanion transition state which rapidly abstracts a proton from Cys217. This residue is positioned on the alternative face of the molecule Cys73 and therefore, on reprotonation the stereochemistry at this centre is inverted. The enzyme is able to catalyse the interconversion of either S or R stereochemistry, creating an equilibrium between the diastereoisomer and the meso-product.
Step 1. The Cys73 thiolate abstracts the substrate's alpha position proton, generating a carbanion transition state which rapidly abstracts a proton from Cys217. This residue is positioned on the alternative face of the molecule Cys73 and therefore, on reprotonation the stereochemistry at this centre is inverted. The stereochemsitry of the bound substrate interconverts until it dissociates from the active site. The enzyme is therefore not regenerated, per say, before a second round of catalysis occurs [PMID:16723397, PMID:10194362].
Chemical components: overall reactant used, isomerisation reaction (not covered by named reactions), overall product formed, rate-determining step, native state of enzyme is not regenerated, proton transfer
References: Structural Symmetry: The Three-Dimensional Structure ofHaemophilus InfluenzaeDiaminopimelate Epimerase†,‡ (PMID:9843410); The stereoselective synthesis of aziridine analogues of diaminopimelic acid (DAP) and their interaction with dap epimerase (PMID:16327902); Structural insights into stereochemical inversion by diaminopimelate epimerase: An antibacterial drug target (PMID:16723397); Chemical Mechanism ofHaemophilus influenzaeDiaminopimelate Epimerase† (PMID:10194362); Catalytic Mechanism of Diaminopimelate Epimerase: A QM/MM Investigation. (PMID:26610016)
